metaflumizone
Grapholita molesta, Comparative Toxicogenomics Database, MeSH C528570

Metaflumizone results in decreased activity of protein:
- GSTD1 (PMID 30387866)
